Curated chemical-gene interactions, Comparative Toxicogenomics Database
Organism: Homo sapiens

Effects on cell and tissue processes:
- Dibutyl Phthalate affects the reaction [[diisobutyl phthalate results in increased import across plasma membrane] which results in increased import of the compound], in A549 Cells (PMID 36708983)
- [Dibutyl Phthalate results in increased import across plasma membrane] which results in increased import of the compound, in A549 Cells (PMID 36708983)
- [Dibutyl Phthalate results in increased import across plasma membrane] which results in increased import of the compound, in Vulva, Epidermis, Cell Line, Tumor (PMID 36708983)
- diisobutyl phthalate affects the reaction [[Dibutyl Phthalate results in increased import across plasma membrane] which results in increased import of the compound], in A549 Cells (PMID 36708983)
- [diisobutyl phthalate results in increased import across plasma membrane] which results in increased import of the compound, in A549 Cells (PMID 36708983)
- [diisobutyl phthalate results in increased import across plasma membrane] which results in increased import of the compound, in Vulva, Epidermis, Cell Line, Tumor (PMID 36708983)
- 1-aminobenzotriazole inhibits the reaction [[Mitoxantrone affects import into cell] which results in decreased uptake of the compound], in Myocytes, Cardiac, Cell Line (PMID 36216988)
- 3-methyladenine promotes the reaction [[Mitoxantrone affects import into cell] which results in decreased uptake of the compound], in Myocytes, Cardiac, Cell Line (PMID 36216988)
- Chloroquine inhibits the reaction [[Mitoxantrone affects import into cell] which results in decreased uptake of the compound], in Myocytes, Cardiac, Cell Line (PMID 36216988)
- Metyrapone promotes the reaction [[Mitoxantrone affects import into cell] which results in decreased uptake of the compound], in Myocytes, Cardiac, Cell Line (PMID 36216988)
- [Mitoxantrone affects import into cell] which results in decreased uptake of the compound, in Myocytes, Cardiac, Cell Line (PMID 36216988)
- Phenobarbital promotes the reaction [[Mitoxantrone affects import into cell] which results in decreased uptake of the compound], in Myocytes, Cardiac, Cell Line (PMID 36216988)
- Sirolimus promotes the reaction [[Mitoxantrone affects import into cell] which results in decreased uptake of the compound], in Myocytes, Cardiac, Cell Line (PMID 36216988)
- [Ketamine affects lysosomal transport] which results in decreased transport of the compound, in Brain, Cell Line, Tumor (PMID 37515540)
- [N(6)-benzyladenosine analog results in increased negative regulation of cellular metabolic process] which results in decreased uptake of the compound, in Muscle, Skeletal, Cell Line, Tumor (PMID 35390475)
- [N(6)-benzyladenosine results in increased negative regulation of cellular metabolic process] which results in decreased uptake of the compound, in Muscle, Skeletal, Cell Line, Tumor (PMID 35390475)

Compound: Neutral Red (MeSH D009499)
